MIBiG BGC0003249: Harundomycin A

Organism:  Streptomyces hygroscopicus HOK021 (NCBI taxon 1912)
Biosynthetic class: PKS, Type I; NRPS; PKS, Type II; PKS, Type III; NRPS; NRPS; NRPS; NRPS; PKS, Type II; PKS, Type II; PKS, Type I; NRPS
Locus: AP025668. Evidence linking the locus to the compound: Homology-based prediction [doi:10.1021/acschembio.2c00585]
Annotation: completeness unknown, quality questionable.

Compounds
Harundomycin A: C44H45N3O16S, 903.2521 Da; SMILES C[C@]12C[C@]34C[C@H]1C[C@@H]([C@H]3[C@](C(=O)C=C4)(C)CCC(=O)NC5=C(C=CC(=C5O)C(=O)SCC(C(=O)OC[C@@H](C(=O)O)NC(=O)C6=C(C(=CC=C6)O)O)NC(=O)C7=C(C(=CC=C7)O)O)O)O2; bioactivity: Antibiotic (antibacterial); structure evidence: Mass spectrometry [doi:10.1021/acschembio.2c00585]; database ids npatlas:NPA035845

References: doi:10.1021/acschembio.2c00585